Organism: Homo sapiens
Source: CORUM
Cell line: HEK293T cells
Purification: anti tag coimmunoprecipitation
Reference: PMID 26468278

Subunits (3):
- FOXK1 (forkhead box K1): Forkhead box protein K1
- PLK1 (polo like kinase 1): Serine/threonine-protein kinase PLK1
- SPAG9 (sperm associated antigen 9): C-Jun-amino-terminal kinase-interacting protein 4

Complex: FOXK1-PLK1-SPAG9 complex
The FOXK1-PLK1-SPAG9 complex is found predominantly in cells arrested in the G2/M phase, which express the highest levels of PLK1.
